CBLB: innate immunity interactions
Curated in InnateDB. Organism: Homo sapiens.

CBLB interacts with CD33 (physical association). pull down, fibroblast, kidney, PMID 18062779
PIK3R1 physically interacts with CBLB (physical interaction). anti tag coimmunoprecipitation, T cell, T-lymphocyte cell line, PMID 11526404; anti tag coimmunoprecipitation, T cell, T-lymphocyte cell line, PMID 11087752
UBC physically interacts with CBLB (physical interaction). protein array, PMID 19285159; pull down, PMID 19880507; pull down, PMID 18596201; pull down, PMID 19285159; pull down, PMID 16007098; pull down, PMID 22158902; enzymatic study, PMID 14661060
Ubiquitination reaction involving PIK3R1 and CBLB (ubiquitination; CBLB as enzyme, PIK3R1 as enzyme target). ubiquitination reaction, T cell, T-lymphocyte cell line, PMID 11526404; ubiquitination reaction, T cell, T-lymphocyte cell line, PMID 11087752